MCM2-7 (mini-chromosome maintenance complex)
Signalling relations curated in SPIKE. Organism: Homo sapiens.
The hexameric protein complex formed by MCM proteins is a key component of the pre-replication complex (pre_RC) and may be involved in the formation of replication forks and in the recruitment of other DNA replication related proteins.

- Complex with members: MCM2, MCM3, MCM4, MCM5, MCM6, MCM7
- Member of: RECQ4-MCM (complex); Mcm2-7 complex (complex); active pre-replicative complex (complex); pre-replicative complex (complex)
- Upstream: KAT7 activates (+) MCM2-7, acting on MCM2 [Iizuka 2006, PMID 16428461]
- Upstream: E2F1-3 activates (+) MCM2-7 by transcription regulation, acting on MCM2 [Suzuki 1998, PMID 9714754] [Ohtani 1999, PMID 10327050] [Leone 1998, PMID 9679057]
- Interacts with: ING5-MYST3 [PMID 16387653]; ING6-MYST4 [PMID 16387653]; ING5-MYST2 [PMID 16387653]